Automatic matches of the figure's words to Homo sapiens gene names (unchecked): LPCAT3, ACSL4, LPO, HMOX1, FTH1, ALOX15, NLRP3, GPX4, TLR4, SLC3A2, SLC7A11, CGAS, TNF

Caption: Ferroptosis and immune-mediated inflammation share several key signaling pathways: 1. Nrf2–HO-1 axis: Nrf2 upregulates the expression of genes such as HO-1, SLC7A11, and FTH1, providing protection against oxidative stress and inflammation. Nrf2 also participates in lipid metabolism, iron homeostasis, and energy metabolism, thereby regulating ferroptosis. 2. ACSL4–LPCAT3–ALOX15 axis: ACSL4 catalyzes the conjugation of intracellular PUFAs with CoA to form acyl-CoA derivatives. LPCAT3 transfers PUFA–CoA to lyso-phosphatidylethanolamine (lyso-PE), generating PE–PUFA. ALOX15 selectively oxidizes PE–PUFA to produce peroxidized derivatives. The accumulation of these peroxidized phospholipids compromises membrane integrity, ultimately triggering ferroptosis. In addition, ACSL4, ALOX15, and LPCAT3 independently contribute to inflammation via arachidonic acid (AA), 4-hydroxynonenal (4-HNE), and TLR4 signaling. 3. NF-κB pathway: NF-κB activation upregulates TFR1 and downregulates ferritin heavy chain (FTH1), promoting ferroptosis. LPO generated during ferroptosis can activate NF-κB, triggering inflammation and establishing a positive feedback loop. 4. JAK–STAT signaling: Engagement of the IFN-γ receptor activates the JAK–STAT1 pathway, which induces downstream genes and proteins that promote both ferroptosis and inflammation. 5. cGAS–STING pathway: Intracellular DNA damage or aberrant DNA accumulation activates the cGAS–STING pathway, triggering downstream cascades, such as NF-κB, thereby promoting inflammatory factor production and exacerbating ferroptosis. 6. MAPK pathway: Inflammatory cytokines activate MAPK signaling, disrupting intracellular redox homeostasis and iron metabolism, thus influencing ferroptosis. Concurrently, MAPK activation enhances the production of proinflammatory factors, amplifying the inflammatory response. This figure was created using BioRender (biorender.com)
Paper: Recent advances in the interaction of ferroptosis and immune-mediated inflammation in cardiovascular disease: mechanisms and therapeutic potential. Zhihao Wang, et al. Front Immunol. 2025 Nov 27;16(NA). PMC12695618, F4
Pathway figure: Ferroptosis and immune-mediated inflammation share several key signaling pathways: 1
